Wdr77: innate immunity interactions
Curated in InnateDB. Organism: Mus musculus.

- Complex of 291 interactors (physical association; G3bp1 rna, Mug1 rna, Sepsecs rna, Kif24 rna, Rtn3 rna, Tmem210 rna, Bpifb5 rna, Bcas1 rna, Mamld1 rna, 4933411K16Rik rna, Mfge8 rna, Tead3 rna, Cope rna, P4htm rna, Dnttip1 rna, Rab11fip2 rna, Dnajc10 rna, Src rna, Fbxo28 rna, Fstl4 rna, Mrpl15 rna, Zc3h10 rna, Mob3b rna, Mt4 rna, Bdkrb1 rna, Hmox1 rna, 6030452D12Rik rna, Ubr3 rna, Ikbke rna, Ctnna1 rna, Dcaf7 rna, Kndc1 rna, Camk1g rna, Dcaf5 rna, Hira rna, Ranbp2 rna, Kpnb1 rna, Mink1 rna, BC025446 rna, 1700019G17Rik rna, Ddx17 rna, Taar9 rna, Pgf rna, Mapk8ip2 rna, Rps2 rna, Slc25a4 rna, Chid1 rna, Slc25a1 rna, Pycrl rna, Tmprss3 rna, Gm6460 rna, Draxin rna, Tnxb rna, Fus rna, Rangap1 rna, Stk17b rna, Gtpbp6 rna, Fgfr4 rna, Miox rna, 2310061C15Rik rna, Tnrc6c rna, Nlrc5 rna, Epn1 rna, Dlst rna, Neu1 rna, Asb13 rna, Rere rna, Luc7l2 rna, Srsf1 rna, Ccnc rna, Ebf4 rna, Chd4 rna, Mknk2 rna, Hadh rna, Scarf2 rna, 2310036O22Rik rna, Acsf2 rna, Cxcr4 rna, Ddi2 rna, Mtch2 rna, Zfp692 rna, Ifngr2 rna, March6 rna, Rundc3a rna, Snhg3 rna, Kpna2 rna, Sox15 rna, BC005537 rna, Hdac10 rna, Pcsk7 rna, Npm3 rna, Pfkl rna, Gabarap rna, Serpina10 rna, Ddx51 rna, Sdk2 rna, Csnk1g2 rna, Pi4ka rna, Rnf115 rna, Sumo3 rna, Gnpat rna, Masp2 rna, Tbrg4 rna, Vamp2 rna, Sdf2l1 rna, Alg9 rna, Cth rna, Parvg rna, Tssk5 rna, Sh3rf1 rna, Zranb2 rna, Sec24c rna, Recql5 rna, Psmd6 rna, Parl rna, Rsl24d1 rna, Rnf5 rna, Mdn1 rna, Rab4b rna, Rexo1 rna, Thumpd3 rna, Atp13a2 rna, Pou2af1 rna, Timm23 rna, Chd3 rna, Tmbim6 rna, Ifrd2 rna, Srsf5 rna, Gnas rna, Smg5 rna, Hnrnpab rna, Mal rna, Pex19 rna, Srpr rna, Rnf4 rna, Olfr1163 rna, Traf2 rna, Bap1 rna, Aspa rna, Shisa5 rna, Acaca rna, Ddx50 rna, Olfr684 rna, Rbx1 rna, Coq6 rna, Dtnb rna, Eif4g1 rna, Morc2a rna, Opn5 rna, Anapc2 rna, Lrrc33 rna, Rabggtb rna, Pdia6 rna, Tcf3 rna, Glt8d1 rna, Wdr61 rna, Inhbb rna, Adnp2 rna, Ilf3 rna, Ubp1 rna, Ranbp3 rna, R3hdm1 rna, Mcm7 rna, Xrn2 rna, Hiat1 rna, Mcm4 rna, Pa2g4 rna, P2rx4 rna, Dand5 rna, Slc29a1 rna, Elovl1 rna, Ccna2 rna, Rbm38 rna, Dtymk rna, Appbp2 rna, ORF61 rna, Mef2d rna, Mkrn1 rna, Tkt rna, Ddx49 rna, Dgkz rna, Amy1 rna, Nat10 rna, Ankzf1 rna, Cabin1 rna, Ptp4a2 rna, Lactb2 rna, Pml rna, Imp3 rna, Polr2d rna, Bst2 rna, Emd rna, 2010204K13Rik rna, D4Wsu53e rna, Lrrc71 rna, Rcl1 rna, Arhgap23 rna, Ahcy rna, Bhlhe40 rna, Cyb5r1 rna, Bag3 rna, Ivns1abp rna, Lphn1 rna, Ak2 rna, Spcs3 rna, Tug1 rna, Nedd8 rna, B4galt1 rna, Pitpnm2 rna, 2410001C21Rik rna, Actc1 rna, Rasal1 rna, Rnf123 rna, TDPOZ1 rna, 1300001I01Rik rna, Xrcc6bp1 rna, Rer1 rna, Cyb5b rna, Pcnp rna, Stmn1 rna, Nup62 rna, Gna11 rna, Ncapd2 rna, Dpp7 rna, Vipas39 rna, Arfgap1 rna, Cd72 rna, Mll2 rna, Klhdc2 rna, Mll3 rna, Rmnd1 rna, 2810008D09Rik rna, Wdr77 rna, Slc35c2 rna, Tlk2 rna, Pdcd6 rna, Irf3 rna, Rgl2 rna, Rrnad1 rna, Clk1 rna, BC005624 rna, Zcchc17 rna, Fermt3 rna, Dync1li1 rna, Ing4 rna, Ace rna, Mettl22 rna, Tef rna, Dnaja3 rna, Pafah1b3 rna, Pdcd11 rna, Atp2a1 rna, Sall1 rna, Ctsa rna, Atg4d rna, Rbm6 rna, Slc25a12 rna, Psmb7 rna, Dctn2 rna, Ino80 rna, Chtop rna, Fbxl3 rna, Bmi1 rna, Csnk1d rna, Arl1 rna, Clcn4-2 rna, Tuba3a rna, Oxct1 rna, Trim25 rna, Tbc1d23 rna, Pnp rna, Mbtd1 rna, Trim11 rna, Akt3 rna, Kif1c rna, Prpsap1 rna, Smap2 rna, Larp1 rna, Olfr456 rna, Supt4h1 rna, Spata2 rna, Uhrf1bp1l rna, Sae1 rna). rna immunoprecipitation, B cell, spleen, PMID 23553835